triptolide (part 3 of 3)
Mus musculus, Comparative Toxicogenomics Database, MeSH C001899

- necrostatin-1 inhibits the reaction [[[triptolide co-treated with Lipopolysaccharides] results in decreased glucose homeostasis] which results in decreased abundance of Blood Glucose], in Serum (PMID 30633930)
- [triptolide co-treated with Lipopolysaccharides] results in decreased glucose homeostasis, in Serum (PMID 30633930)
- [[triptolide co-treated with Lipopolysaccharides] results in decreased glucose homeostasis] which results in decreased abundance of Blood Glucose, in Serum (PMID 30633930)
- triptolide promotes the reaction [Lipopolysaccharides results in decreased glucose homeostasis], in Serum (PMID 30633930)
- triptolide promotes the reaction [[Lipopolysaccharides results in decreased glucose homeostasis] which results in decreased abundance of Blood Glucose], in Serum (PMID 30633930)
- triptolide results in decreased glucose homeostasis, in Serum (PMID 30633930)
- [triptolide results in decreased glucose homeostasis] which results in decreased abundance of Blood Glucose, in Serum (PMID 30633930)
- triptolide results in decreased glucose metabolic process, in Sertoli Cells, Cell Line (PMID 29723566)
- mitoquinone inhibits the reaction [triptolide results in decreased glutathione biosynthetic process], in Testis (PMID 30836114)
- triptolide results in decreased glutathione biosynthetic process, in Testis (PMID 30836114)
- Chlormethiazole inhibits the reaction [[triptolide affects glutathione metabolic process] which results in decreased abundance of Glutathione], in Liver (PMID 34758665)
- pyrazole promotes the reaction [[triptolide affects glutathione metabolic process] which results in decreased abundance of Glutathione], in Liver (PMID 34758665)
- triptolide affects glutathione metabolic process, in Liver (PMID 34758665)
- [triptolide affects glutathione metabolic process] which results in decreased abundance of Glutathione, in Liver (PMID 34758665)
- bergenin inhibits the reaction [triptolide results in decreased glutathione peroxidase activity], in Ovary (PMID 38735593)
- bergenin inhibits the reaction [triptolide results in decreased glutathione peroxidase activity], in Granulosa Cells, Cell Line (PMID 38735593)
- Estradiol inhibits the reaction [triptolide results in decreased glutathione peroxidase activity], in Ovary (PMID 38735593)
- NFE2L2 protein affects the reaction [bergenin inhibits the reaction [triptolide results in decreased glutathione peroxidase activity]], in Granulosa Cells, Cell Line (PMID 38735593)
- triptolide results in decreased glutathione peroxidase activity, in Ovary (PMID 38735593)
- triptolide results in decreased glutathione peroxidase activity, in Granulosa Cells, Cell Line (PMID 38735593)
- XDH protein inhibits the reaction [bergenin inhibits the reaction [triptolide results in decreased glutathione peroxidase activity]], in Granulosa Cells, Cell Line (PMID 38735593)
- TRAJ18 protein affects the reaction [triptolide results in increased inflammatory response], in Liver (PMID 32987112)
- triptolide results in increased inflammatory response, in Liver (PMID 32987112)
- triptolide results in decreased lactate biosynthetic process, in Sertoli Cells, Cell Line (PMID 29723566)
- Chlormethiazole inhibits the reaction [triptolide results in increased L-aspartate:2-oxoglutarate aminotransferase activity], in Serum (PMID 34758665)
- pyrazole promotes the reaction [triptolide results in increased L-aspartate:2-oxoglutarate aminotransferase activity], in Serum (PMID 34758665)
- triptolide results in increased L-aspartate:2-oxoglutarate aminotransferase activity, in Serum (PMID 34758665)
- obeticholic acid inhibits the reaction [[triptolide co-treated with Lipopolysaccharides] results in increased leukocyte migration involved in inflammatory response], in Liver (PMID 36328986)
- obeticholic acid inhibits the reaction [[[triptolide co-treated with Lipopolysaccharides] results in increased leukocyte migration involved in inflammatory response] which results in increased expression of MPO protein], in Liver (PMID 36328986)
- TRAJ18 protein affects the reaction [triptolide results in increased leukocyte migration involved in inflammatory response], in Liver (PMID 36520315)
- [triptolide co-treated with Lipopolysaccharides] results in increased leukocyte migration involved in inflammatory response, in Liver (PMID 36328986)
- [[triptolide co-treated with Lipopolysaccharides] results in increased leukocyte migration involved in inflammatory response] which results in increased expression of MPO protein, in Liver (PMID 36328986)
- triptolide results in increased leukocyte migration involved in inflammatory response, in Liver (PMID 34758665, 36520315, 36990132)
- mitoquinone inhibits the reaction [triptolide results in increased lipid catabolic process], in Testis (PMID 30836114)
- [tariquidar co-treated with triptolide] results in increased lipid catabolic process, in Liver (PMID 26134275)
- triptolide results in increased lipid catabolic process, in Sertoli Cells, Cell Line (PMID 29723566)
- triptolide results in increased lipid catabolic process, in Testis (PMID 30836114)
- 4-phenylbutyric acid inhibits the reaction [triptolide results in increased lipid droplet formation], in Liver (PMID 36520315)
- TRAJ18 protein affects the reaction [triptolide results in increased lipid droplet formation], in Serum (PMID 32987112)
- triptolide results in increased lipid droplet formation, in Serum (PMID 32987112)
- triptolide results in increased lipid droplet formation, in Liver (PMID 36520315)
- Chlormethiazole inhibits the reaction [[triptolide results in increased lipid oxidation] which results in increased abundance of Malondialdehyde], in Liver (PMID 34758665)
- ferrostatin-1 inhibits the reaction [triptolide results in increased lipid oxidation], in Spermatocytes, Cell Line (PMID 38960301)
- pyrazole promotes the reaction [[triptolide results in increased lipid oxidation] which results in increased abundance of Malondialdehyde], in Liver (PMID 34758665)
- triptolide results in increased lipid oxidation, in Liver (PMID 34758665)
- triptolide results in increased lipid oxidation, in Spermatocytes, Cell Line (PMID 38960301)
- [triptolide results in increased lipid oxidation] which results in increased abundance of Malondialdehyde, in Liver (PMID 34758665)
- Resveratrol inhibits the reaction [triptolide affects male gonad development], in Testis (PMID 29723566)
- triptolide affects male gonad development, in Testis (PMID 29723566)
- triptolide results in decreased male gonad development, in Testis (PMID 38960301)
- triptolide inhibits the reaction [Resveratrol results in increased mitochondrial DNA replication], in Sertoli Cells, Cell Line (PMID 29723566)
- triptolide results in decreased mitochondrial DNA replication, in Sertoli Cells, Cell Line (PMID 29723566)
- triptolide results in increased muscle atrophy, in Muscle Fibers, Skeletal, Cell Line (PMID 32061799)
- triptolide results in decreased myotube cell development involved in skeletal muscle regeneration, in Muscle Fibers, Skeletal, Cell Line, Cell Nucleus (PMID 32061799)
- IL12B protein affects the reaction [triptolide results in increased natural killer cell activation], in Liver (PMID 36520315)
- triptolide results in increased natural killer cell activation, in Liver (PMID 36520315)
- [triptolide results in increased natural killer cell activation] which results in increased expression of CD69 protein, in Liver, Killer Cells, Natural (PMID 36520315)
- GW 4064 inhibits the reaction [[triptolide co-treated with TNF protein] results in increased necrotic cell death], in Hepatocytes, Cell Line (PMID 36328986)
- [triptolide co-treated with Lipopolysaccharides] results in increased necrotic cell death, in Liver (PMID 36328986)
- [triptolide co-treated with TNF protein] results in increased necrotic cell death, in Hepatocytes, Cell Line (PMID 36328986)
- triptolide results in increased necrotic cell death, in Hepatocytes, Cell Line (PMID 36328986)
- triptolide results in increased necrotic cell death, in Seminiferous Tubules (PMID 38960301)
- triptolide results in increased negative regulation of cell population proliferation, in Breast, Cell Line, Tumor (PMID 12533674)
- triptolide results in increased negative regulation of cell population proliferation, in Urinary Bladder, Cell Line, Tumor (PMID 12533674)
- triptolide results in increased negative regulation of cell population proliferation, in Stomach, Cell Line, Tumor (PMID 12533674)
- triptolide results in increased negative regulation of cell population proliferation, in Sertoli Cells, Cells, Cultured (PMID 34087332)
- triptolide results in increased negative regulation of mitotic cell cycle, in Blood, Cell Line, Tumor (PMID 26990902)
- triptolide results in increased negative regulation of organ growth, in Testis (PMID 34087332)
- triptolide results in increased negative regulation of ovarian follicle development, in Ovarian Follicle (PMID 27022166)
- triptolide results in increased negative regulation of ovulation, in Ovum (PMID 27022166)
- triptolide results in increased negative regulation of peroxisome proliferator activated receptor signaling pathway, in Liver (PMID 31241159)
- triptolide results in increased negative regulation of protein localization to nucleus, in Sertoli Cells, Cell Line (PMID 34087332)
- [triptolide results in increased negative regulation of protein localization to nucleus] which affects the localization of GATA4 protein, in Sertoli Cells, Cell Line (PMID 34087332)
- triptolide results in increased neutrophil migration, in Liver (PMID 24949944)
- [triptolide co-treated with Lipopolysaccharides] results in increased nuclear fragmentation involved in apoptotic nuclear change, in Liver (PMID 30633930)
- triptolide results in decreased nucleus, in Muscle Fibers, Skeletal, Cell Line, Cell Nucleus (PMID 32061799)
- triptolide results in increased ovarian follicle atresia, in Ovarian Follicle (PMID 27022166)
- triptolide results in decreased ovarian follicle development, in Ovarian Follicle (PMID 38735593)
- benzyloxycarbonyl-valyl-alanyl-aspartyl-fluoromethane inhibits the reaction [[triptolide co-treated with Lipopolysaccharides] results in increased positive regulation of apoptotic process], in Liver (PMID 30633930)
- NOTCH1 protein modified form inhibits the reaction [triptolide results in increased positive regulation of apoptotic process], in Liver (PMID 30394310)
- [[triptolide co-treated with FASL protein] results in decreased expression of XIAP protein] which results in increased positive regulation of apoptotic process, in Liver, Hepatocytes (PMID 37944651)
- [triptolide co-treated with FASL protein] results in increased positive regulation of apoptotic process, in Liver (PMID 37944651)
- triptolide results in increased positive regulation of apoptotic process, in Myocytes, Cardiac (PMID 25169008)
- triptolide results in increased positive regulation of apoptotic process, in Heart (PMID 30009776)
- triptolide results in increased positive regulation of apoptotic process, in Liver (PMID 30394310, 32835833)
- triptolide results in increased positive regulation of apoptotic process, in Granulosa Cells (PMID 27022166)
- TRP53 gene mutant form inhibits the reaction [triptolide results in increased positive regulation of apoptotic process], in Heart (PMID 30009776)
- triptolide results in increased positive regulation of cell death, in Skin, Melanocytes, Cell Line, Tumor (PMID 26420756)
- triptolide results in decreased positive regulation of cell-matrix adhesion, in Skin, Melanocytes, Cell Line, Tumor (PMID 26420756)
- triptolide results in decreased positive regulation of cell migration, in Skin, Melanocytes, Cell Line, Tumor (PMID 26420756)
- triptolide results in increased positive regulation of cytolysis, in Sertoli Cells, Cells, Cultured (PMID 34087332)
- triptolide results in decreased positive regulation of ERK1 and ERK2 cascade, in Skin, Melanocytes, Cell Line, Tumor (PMID 26420756)
- triptolide results in decreased positive regulation of JNK cascade, in Skin, Melanocytes, Cell Line, Tumor (PMID 26420756)
- necrostatin-1 inhibits the reaction [[triptolide co-treated with Lipopolysaccharides] results in increased positive regulation of necroptotic process], in Liver (PMID 30633930)
- [triptolide co-treated with Lipopolysaccharides] results in increased positive regulation of necroptotic process, in Liver (PMID 30633930)
- [triptolide co-treated with FASL protein] results in increased positive regulation of necrotic cell death, in Liver (PMID 37944651)
- benzyloxycarbonyl-valyl-alanyl-aspartyl-fluoromethane inhibits the reaction [[triptolide co-treated with Lipopolysaccharides] results in increased positive regulation of neutrophil extravasation], in Liver (PMID 30633930)
- necrostatin-1 inhibits the reaction [[triptolide co-treated with Lipopolysaccharides] results in increased positive regulation of neutrophil extravasation], in Liver (PMID 30633930)
- [triptolide co-treated with Lipopolysaccharides] results in increased positive regulation of neutrophil extravasation, in Liver (PMID 30633930)
- triptolide results in increased positive regulation of neutrophil extravasation, in Liver (PMID 30633930)
- triptolide results in decreased positive regulation of NF-kappaB transcription factor activity, in Skin, Melanocytes, Cell Line, Tumor (PMID 26420756)
- triptolide results in increased positive regulation of p38MAPK cascade, in Skin, Melanocytes, Cell Line, Tumor (PMID 26420756)
- triptolide results in increased positive regulation of phosphatidylinositol 3-kinase signaling, in Skin, Melanocytes, Cell Line, Tumor (PMID 26420756)
- triptolide results in increased positive regulation of protein import into nucleus, in Myocytes, Cardiac (PMID 30009776)
- [triptolide results in increased positive regulation of protein import into nucleus] which affects the localization of TP53 protein, in Myocytes, Cardiac (PMID 30009776)
- [triptolide results in increased response to wounding] which results in increased positive regulation of protein secretion, in Heart (PMID 30009776)
- TRP53 gene mutant form inhibits the reaction [[triptolide results in increased response to wounding] which results in increased positive regulation of protein secretion], in Heart (PMID 30009776)
- triptolide results in decreased positive regulation of superoxide dismutase activity, in Myocytes, Cardiac (PMID 25169008)
- triptolide promotes the reaction [[benzyloxycarbonylleucyl-leucyl-leucine aldehyde results in increased protein K63-linked ubiquitination] which results in increased ubiquitination of GPX4 protein], in Spermatocytes, Cell Line (PMID 38960301)
- triptolide results in increased reactive oxygen species biosynthetic process, in Blood, Cell Line, Tumor (PMID 26990902)
- bergenin inhibits the reaction [[triptolide results in increased reactive oxygen species metabolic process] which results in increased abundance of Reactive Oxygen Species], in Granulosa Cells, Cell Line (PMID 38735593)
- bergenin inhibits the reaction [[triptolide results in increased reactive oxygen species metabolic process] which results in increased abundance of Reactive Oxygen Species], in Ovary (PMID 38735593)
- Chlormethiazole inhibits the reaction [[triptolide results in increased reactive oxygen species metabolic process] which results in increased abundance of Reactive Oxygen Species], in Liver (PMID 34758665)
- Estradiol inhibits the reaction [[triptolide results in increased reactive oxygen species metabolic process] which results in increased abundance of Reactive Oxygen Species], in Ovary (PMID 38735593)
- NFE2L2 protein affects the reaction [bergenin inhibits the reaction [[triptolide results in increased reactive oxygen species metabolic process] which results in increased abundance of Reactive Oxygen Species]], in Granulosa Cells, Cell Line (PMID 38735593)
- pyrazole promotes the reaction [[triptolide results in increased reactive oxygen species metabolic process] which results in increased abundance of Reactive Oxygen Species], in Liver (PMID 34758665)
- triptolide results in increased reactive oxygen species metabolic process, in Liver (PMID 34758665)
- triptolide results in increased reactive oxygen species metabolic process, in Granulosa Cells, Cell Line (PMID 38735593)
- triptolide results in increased reactive oxygen species metabolic process, in Ovary (PMID 38735593)
- [triptolide results in increased reactive oxygen species metabolic process] which results in increased abundance of Reactive Oxygen Species, in Liver (PMID 34758665)
- [triptolide results in increased reactive oxygen species metabolic process] which results in increased abundance of Reactive Oxygen Species, in Granulosa Cells, Cell Line (PMID 38735593)
- [triptolide results in increased reactive oxygen species metabolic process] which results in increased abundance of Reactive Oxygen Species, in Ovary (PMID 38735593)
- XDH protein inhibits the reaction [bergenin inhibits the reaction [[triptolide results in increased reactive oxygen species metabolic process] which results in increased abundance of Reactive Oxygen Species]], in Granulosa Cells, Cell Line (PMID 38735593)
- benzyloxycarbonyl-valyl-alanyl-aspartyl-fluoromethane inhibits the reaction [[triptolide co-treated with Lipopolysaccharides] affects regulation of glycogen metabolic process], in Liver (PMID 30633930)
- benzyloxycarbonyl-valyl-alanyl-aspartyl-fluoromethane inhibits the reaction [[[triptolide co-treated with Lipopolysaccharides] affects regulation of glycogen metabolic process] which results in decreased abundance of Liver Glycogen], in Liver (PMID 30633930)
- necrostatin-1 inhibits the reaction [[triptolide co-treated with Lipopolysaccharides] affects regulation of glycogen metabolic process], in Liver (PMID 30633930)
- necrostatin-1 inhibits the reaction [[[triptolide co-treated with Lipopolysaccharides] affects regulation of glycogen metabolic process] which results in decreased abundance of Liver Glycogen], in Liver (PMID 30633930)
- [triptolide co-treated with Lipopolysaccharides] affects regulation of glycogen metabolic process, in Liver (PMID 30633930)
- [[triptolide co-treated with Lipopolysaccharides] affects regulation of glycogen metabolic process] which results in decreased abundance of Liver Glycogen, in Liver (PMID 30633930)
- triptolide affects regulation of metabolic process, in Liver (PMID 32835833)
- [triptolide affects regulation of metabolic process] which results in decreased abundance of 5'-methylthioadenosine, in Liver (PMID 32835833)
- [triptolide affects regulation of metabolic process] which results in decreased abundance of Carnitine, in Liver (PMID 32835833)
- [triptolide affects regulation of metabolic process] which results in decreased abundance of Choline, in Liver (PMID 32835833)
- [triptolide affects regulation of metabolic process] which results in decreased abundance of Creatine, in Liver (PMID 32835833)
- [triptolide affects regulation of metabolic process] which results in decreased abundance of dephosphocoenzyme A, in Liver (PMID 32835833)
- [triptolide affects regulation of metabolic process] which results in decreased abundance of Glycerylphosphorylcholine, in Liver (PMID 32835833)
- [triptolide affects regulation of metabolic process] which results in decreased abundance of Inosine Monophosphate, in Liver (PMID 32835833)
- [triptolide affects regulation of metabolic process] which results in decreased abundance of Liver Glycogen, in Liver (PMID 32835833)
- [triptolide affects regulation of metabolic process] which results in decreased abundance of N(1)-methylnicotinamide, in Liver (PMID 32835833)
- [triptolide affects regulation of metabolic process] which results in decreased abundance of Phosphorylcholine, in Liver (PMID 32835833)
- [triptolide affects regulation of metabolic process] which results in decreased abundance of Uridine Diphosphate, in Liver (PMID 32835833)
- [triptolide affects regulation of metabolic process] which results in decreased abundance of Uridine Diphosphate Glucose, in Liver (PMID 32835833)
- [triptolide affects regulation of metabolic process] which results in decreased abundance of Uridine Monophosphate, in Liver (PMID 32835833)
- [triptolide affects regulation of metabolic process] which results in increased abundance of 1-indanol, in Liver (PMID 32835833)
- [triptolide affects regulation of metabolic process] which results in increased abundance of 3-methylglutarylcarnitine, in Liver (PMID 32835833)
- [triptolide affects regulation of metabolic process] which results in increased abundance of Acetylglucosamine, in Liver (PMID 32835833)
- [triptolide affects regulation of metabolic process] which results in increased abundance of Adenine, in Liver (PMID 32835833)
- [triptolide affects regulation of metabolic process] which results in increased abundance of Citrulline, in Liver (PMID 32835833)
- [triptolide affects regulation of metabolic process] which results in increased abundance of Cytidine Diphosphate Choline, in Liver (PMID 32835833)
- [triptolide affects regulation of metabolic process] which results in increased abundance of Glutamic Acid, in Liver (PMID 32835833)
- [triptolide affects regulation of metabolic process] which results in increased abundance of Guanine, in Liver (PMID 32835833)
- [triptolide affects regulation of metabolic process] which results in increased abundance of Lysine metabolite, in Liver (PMID 32835833)
- [triptolide affects regulation of metabolic process] which results in increased abundance of Lysophosphatidylcholines, in Liver (PMID 32835833)
- [triptolide affects regulation of metabolic process] which results in increased abundance of malic acid, in Liver (PMID 32835833)
- [triptolide affects regulation of metabolic process] which results in increased abundance of Palmitic Acid, in Liver (PMID 32835833)
- [triptolide affects regulation of metabolic process] which results in increased abundance of propionylcarnitine, in Liver (PMID 32835833)
- [triptolide affects regulation of metabolic process] which results in increased abundance of Pyrrolidonecarboxylic Acid, in Liver (PMID 32835833)
- [triptolide affects regulation of metabolic process] which results in increased abundance of saccharopine, in Liver (PMID 32835833)
- [triptolide affects regulation of metabolic process] which results in increased abundance of S-Adenosylhomocysteine, in Liver (PMID 32835833)
- [triptolide affects regulation of metabolic process] which results in increased abundance of Uracil, in Liver (PMID 32835833)
- [triptolide affects regulation of metabolic process] which results in increased abundance of Uridine, in Liver (PMID 32835833)
- triptolide affects regulation of mitochondrial membrane potential, in Blood, Cell Line, Tumor (PMID 26990902)
- triptolide affects regulation of mitochondrial membrane potential, in Sertoli Cells, Cell Line (PMID 29723566)
- triptolide affects regulation of T cell cytokine production, in Liver (PMID 36520315)
- TRAJ18 protein affects the reaction [triptolide results in increased release of cytochrome c from mitochondria], in Liver, Mitochondria (PMID 36520315)
- triptolide results in increased release of cytochrome c from mitochondria, in Blood, Cell Line, Tumor (PMID 26990902)
- triptolide results in increased release of cytochrome c from mitochondria, in Liver, Mitochondria (PMID 36520315)
- triptolide results in increased response to wounding, in Heart (PMID 30009776)
- TRP53 gene mutant form inhibits the reaction [triptolide results in increased response to wounding], in Heart (PMID 30009776)
- ferrostatin-1 inhibits the reaction [triptolide results in decreased spermatogenesis], in Seminiferous Tubules (PMID 38960301)
- mitoquinone inhibits the reaction [triptolide results in decreased spermatogenesis], in Testis (PMID 30836114)
- triptolide results in decreased spermatogenesis, in Testis (PMID 30836114)
- triptolide results in decreased spermatogenesis, in Seminiferous Tubules (PMID 38960301)
- [ABCB1A mutant form co-treated with triptolide] results in decreased superoxide dismutase activity, in Liver (PMID 26134275)
- bergenin inhibits the reaction [triptolide results in decreased superoxide dismutase activity], in Ovary (PMID 38735593)
- bergenin inhibits the reaction [triptolide results in decreased superoxide dismutase activity], in Granulosa Cells, Cell Line (PMID 38735593)
- Chlormethiazole inhibits the reaction [triptolide results in decreased superoxide dismutase activity], in Liver (PMID 34758665)
- Estradiol inhibits the reaction [triptolide results in decreased superoxide dismutase activity], in Ovary (PMID 38735593)
- NFE2L2 protein affects the reaction [bergenin inhibits the reaction [triptolide results in decreased superoxide dismutase activity]], in Granulosa Cells, Cell Line (PMID 38735593)
- pyrazole promotes the reaction [triptolide results in decreased superoxide dismutase activity], in Liver (PMID 34758665)
- [tariquidar co-treated with triptolide] results in decreased superoxide dismutase activity, in Liver (PMID 26134275)
- triptolide results in decreased superoxide dismutase activity, in Liver (PMID 34758665)
- triptolide results in decreased superoxide dismutase activity, in Ovary (PMID 38735593)
- triptolide results in decreased superoxide dismutase activity, in Granulosa Cells, Cell Line (PMID 38735593)
- XDH protein inhibits the reaction [bergenin inhibits the reaction [triptolide results in decreased superoxide dismutase activity]], in Granulosa Cells, Cell Line (PMID 38735593)
- 4-phenylbutyric acid inhibits the reaction [[triptolide affects triglyceride metabolic process] which results in increased abundance of Triglycerides], in Serum (PMID 36520315)
- TRAJ18 protein affects the reaction [[triptolide affects triglyceride metabolic process] which results in increased abundance of Triglycerides], in Serum (PMID 32987112)
- triptolide affects triglyceride metabolic process, in Serum (PMID 32987112, 36520315)
- [triptolide affects triglyceride metabolic process] which results in increased abundance of Triglycerides, in Serum (PMID 32987112, 36520315)
